Biomass Pathway in Streptococcus pneumoniae R6
Subsystem of Dias2019 - GSM model of S. pneumoniae R6 (BioModels BIOMD0000001090), a genome-scale metabolic model of Streptococcus pneumoniae R6. It holds 13 reactions and 8 genes.

1. 0.009696Diglucosyldiacylglycerol+0.0136Cardiolipin+0.006048Phosphatidylglycerol+0.00126monoglucosyl-diacylglycerol=>Lipid
   0.422465 Cardiolipin + 0.301192 Diglucosyl-diacylglycerol + 0.0397614 3-D-Glucosyl-1,2-diacylglycerol + 0.187872 Phosphatidylglycerol => Lipid  (cytoplasmic)

2. Biomass assembly equation
   0.59 e-Protein + 0.26 e-CellWall + 0.03016 Lipoteichoic acid + 0.00867 e-DNA + 0.04034 e-RNA + 0.01282 Lipid + 0.058 e-Cofactor => Biomass  (cytoplasmic)

3. Biomass_growth
   63 H2O [cytoplasmic] + Biomass [cytoplasmic] + 63 ATP [cytoplasmic] => Biomass [extracellular] + 63 Orthophosphate [cytoplasmic] + 63 ADP [cytoplasmic]

4. ATP+H2O=>ADP+Pi
   H2O + ATP => Orthophosphate + ADP  (cytoplasmic)

5. 0.1741Ribitol-phosphate+0.3483UDP-GalNAc+0.3234Choline-phosphate+0.1542alpha-D-Glucose=>1TeichoicAcid+0.3483UDP+0.1542Orthophosphate
   0.3483 UDP-N-acetyl-D-galactosamine + 0.3234 Choline phosphate + 0.1542 alpha-D-Glucose 6-phosphate + 0.1741 D-Ribitol 5-phosphate => 0.3483 UDP + 0.1542 Orthophosphate + Teichoic acid  (cytoplasmic)

6. 0.2708[GlcNAc-(1->4)-Mur2Ac(oyl-L-Ala-g-D-Glu-L-Lys-D-Ala-D-Ala)]n-diphosphoundecaprenol+1.1475TeichoicAcid=>1.0e-Cellwall
   0.1947 [GlcNAc-(1->4)-Mur2Ac(oyl-L-Ala-g-D-Glu-L-Lys-D-Ala-D-Ala)]n-diphosphoundecaprenol + 2.1973 Teichoic acid => e-CellWall  (cytoplasmic)
   Genes: pbp1b [spr1909] and spr0776 and spr0540 and spr0304 and spr0541 and pbp2a [spr1823] and pbpA [spr0329] and spr0544

7. 0.1716224050692187L-Histidine+0.5529199252128812L-Serine+0.08276728785971742L-Tryptophane+0.3620823366872725Glutamine+0.9113012242061165L-Leucyl-tRNA+0.41489387863974053L-Phenylalanyl-tRNA(Phe)+0.6510049772430228L-Alanyl-tRNA+0.5859573514857782Glycyl-tRNA(Gly)+0.6482405286797214L-Isoleucyl-tRNA(Ile)+0.39308041565937335L-Asparaginyl-tRNA(Asn)+0.6455365052216288L-Glutamyl-tRNA(Glu)+0.6185718020222135L-Valyl-tRNA(Val)+0.29424004981412216L-Prolyl-tRNA(Pro)+0.48335552284128086L-Threonyl-tRNA(Thr)+0.4891563329413231L-Aspartyl-tRNA(Asp)+0.36561720534198583L-Arginyl-tRNA(Arg)+0.22346714533834633L-Methionyl-tRNA+0.6121969534226881L-Lysyl-tRNA+0.34046525529883387L-Tyrosyl-tRNA(Tyr)+0.054020044056643436L-Cysteinyl-tRNA(Cys)=>0.5859573514857782tRNA(Gly)+0.6455365052216288tRNA(Glu)+0.9113012242061165tRNA(Leu)+0.4891563329413231tRNA(Asp)+1e-Protein+0.22346714533834633tRNA(Met)+0.5529199252128812tRNA(Ser)+0.48335552284128086tRNA(Thr)+0.6510049772430228tRNA(ala)+0.41489387863974053tRNA(Phe)+0.29424004981412216tRNA(Pro)+0.3620823366872725tRNA(Gln)+0.34046525529883387tRNA(Tyr)+0.6121969534226881tRNA(Lys)+0.39308041565937335tRNA(Asn)+0.6185718020222135tRNA(Val)+0.054020044056643436tRNA(Cys)+0.6482405286797214tRNA(Ile)+0.36561720534198583tRNA(Arg)+0.08276728785971742tRNA(Trp)+0.1716224050692187tRNA(His)+8.90049714704191H2O
   0.618572 L-Valine + 0.171622 L-Histidine + 0.362082 L-Glutamine + 0.612197 L-Lysine + 0.340465 L-Tyrosine + 0.585957 Glycine + 0.39308 L-Asparagine + 0.05402 L-Cysteine + 0.223467 L-Methionine + 0.29424 L-Proline + 0.489156 L-Aspartate + 0.0827673 L-Tryptophan + 0.911301 L-Leucine + 0.365617 L-Arginine + 0.651005 L-Alanine + 0.483356 L-Threonine + 0.414894 L-Phenylalanine + 0.648241 L-Isoleucine + 0.55292 L-Serine + 0.645537 L-Glutamate => 8.9005 H2O + e-Protein  (cytoplasmic)

8. FMN+NAD+CoA+THF+Pyridoxalphosphate+Thiaminediphosphate+SAM+NADP+Riboflavin+FAD+5-MT+10-FT+Biotin+Cadaverine+Putrescine+Spermidine+Spermine=>1.0e-Cofactor
   0.1321 Tetrahydrofolate + 0.079 NADP+ + 0.0749 FAD + 0.0766 CoA + 0.1563 Riboflavin + 0.238 Pyridoxal phosphate + 0.5757 Cadaverine + 0.405 Spermidine + 0.128 5-Methyltetrahydrofolate + 0.0885 NAD+ + 0.1383 Thiamin diphosphate + 0.1476 S-Adenosyl-L-methionine + 0.6673 Putrescine + 0.1289 FMN + 0.1242 10-Formyltetrahydrofolate + 0.2907 Spermine + 0.2408 Biotin => e-Cofactor  (cytoplasmic)

9. 0.9744577478875543dTTP+0.6447034016933807dGTP+0.6409242734379085dCTP+0.9769681688001178dATP=>3.237053591818961PPI+1e-DNA
   0.640924 dCTP + 0.976968 dATP + 0.644703 dGTP + 0.974458 dTTP => e-DNA + 3.23705 Diphosphate  (cytoplasmic)

10. 0.2941hexadecanoyl-[acyl-carrierprotein]+0.0913myristoyl-[acyl-carrierprotein]+0.1457octadecanoyl-[acyl-carrierprotein]+0.0061tetradecenoyl-[acyl-carrierprotein]+0.027hexadecenoyl-[acyl-carrierprotein]+0.4359octadecenoyl-[acyl-carrierprotein]=>Acyl-[acyl-carrierprotein]
   0.049 Octadecanoyl-[acyl-carrier protein] + 0.115 (2E)-Octadecenoyl-[acp] + 0.479 Hexadecanoyl-[acp] + 0.109 Tetradecanoyl-[acp] + 0.055 Dodecanoyl-[acyl-carrier protein] + 0.193 trans-Hexadec-2-enoyl-[acp] => Acyl-[acyl-carrier protein]  (cytoplasmic)

11. 1Acyl-ACP+500H20=>1Fattyacid+500ACP
   H2O + Acyl-[acyl-carrier protein] => Acyl-carrier protein + Fatty acid  (cytoplasmic)

12. 0.0370Glycerol+0.0741Fattyacid+0.1481Ribitol-phosphate+0.3333UDP-GalNAc+0.2222Choline-phosphate+0.1852alpha-D-Glucose6-phosphate=>1TeichoicAcid+0.3333UDP+0.7891Orthophosphate
   0.1792 Glycerol + 1.6124 UDP-N-acetyl-D-galactosamine + 1.0749 Choline phosphate + 0.7891 alpha-D-Glucose 6-phosphate + 0.7166 D-Ribitol 5-phosphate + 0.3583 Fatty acid => Lipoteichoic acid + 1.6124 UDP + 0.7891 Orthophosphate  (cytoplasmic)

13. 0.8065821427536253ATP+0.6500803664605193CTP+0.7002535840059643UTP+0.9318578093593387GTP=>3.0887739025794474PPI+1e-RNA
   0.806582 ATP + 0.931858 GTP + 0.65008 CTP + 0.700254 UTP => e-RNA + 3.08877 Diphosphate  (cytoplasmic)